Pathway: tetrahydrofolate interconversion
Organism: Staphylococcus saprophyticus subsp. saprophyticus (strain ATCC 15305 / DSM 20229 / NCIMB 8711 / NCTC 7292 / S-41)

Class: One-carbon metabolism

Member: Bifunctional protein FolD, gene folD (SSP1727), UniProt Q49WI7, EC 1.5.1.5, 3.5.4.9
  (6R)-5,10-methylene-5,6,7,8-tetrahydrofolate + NADP(+) = (6R)-5,10-methenyltetrahydrofolate + NADPH [RHEA:22812]
  (6R)-5,10-methenyltetrahydrofolate + H2O = (6R)-10-formyltetrahydrofolate + H(+) [RHEA:23700]
  Evidence for the pathway: by sequence model
Member: Serine hydroxymethyltransferase, gene glyA (SSP0771), UniProt Q49Z60, EC 2.1.2.1
  (6R)-5,10-methylene-5,6,7,8-tetrahydrofolate + glycine + H2O = (6S)-5,6,7,8-tetrahydrofolate + L-serine [RHEA:15481]
  Cofactors: pyridoxal 5'-phosphate
  Location: Cytoplasm
  Evidence for the pathway: by sequence model
